IMP biosynthesis via de novo pathway in Prochlorococcus marinus (strain MIT 9211)

Class: Purine metabolism

Sub-pathway: 5-amino-1-(5-phospho-D-ribosyl)imidazole from N(2)-formyl-N(1)-(5-phospho-D-ribosyl)glycinamide
Step 2 of 2: Phosphoribosylformylglycinamidine cyclo-ligase, gene purM (P9211_17101), UniProt A9BCS9, EC 6.3.3.1
  2-formamido-N(1)-(5-O-phospho-beta-D-ribosyl)acetamidine + ATP = 5-amino-1-(5-phospho-beta-D-ribosyl)imidazole + ADP + phosphate + H(+) [RHEA:23032]
  Location: Cytoplasm
  Evidence for the pathway: by sequence model

Sub-pathway: 5-amino-1-(5-phospho-D-ribosyl)imidazole-4-carboxamide from 5-amino-1-(5-phospho-D-ribosyl)imidazole-4-carboxylate
Step 1 of 2: Phosphoribosylaminoimidazole-succinocarboxamide synthase, gene purC (P9211_13931), UniProt A9BBW2, EC 6.3.2.6
  5-amino-1-(5-phospho-D-ribosyl)imidazole-4-carboxylate + L-aspartate + ATP = (2S)-2-[5-amino-1-(5-phospho-beta-D-ribosyl)imidazole-4-carboxamido]succinate + ADP + phosphate + 2 H(+) [RHEA:22628]
  Evidence for the pathway: by sequence model

Sub-pathway: 5-formamido-1-(5-phospho-D-ribosyl)imidazole-4-carboxamide from 5-amino-1-(5-phospho-D-ribosyl)imidazole-4-carboxamide (10-formyl THF route)
Step 1 of 1: Bifunctional purine biosynthesis protein PurH, gene purH (P9211_02931), UniProt A9BDN8, EC 2.1.2.3, 3.5.4.10
  (6R)-10-formyltetrahydrofolate + 5-amino-1-(5-phospho-beta-D-ribosyl)imidazole-4-carboxamide = 5-formamido-1-(5-phospho-D-ribosyl)imidazole-4-carboxamide + (6S)-5,6,7,8-tetrahydrofolate [RHEA:22192]
  IMP + H2O = 5-formamido-1-(5-phospho-D-ribosyl)imidazole-4-carboxamide [RHEA:18445]
  Evidence for the pathway: by sequence model

Sub-pathway: IMP from 5-formamido-1-(5-phospho-D-ribosyl)imidazole-4-carboxamide
Step 1 of 1: Bifunctional purine biosynthesis protein PurH, gene purH (P9211_02931), UniProt A9BDN8, EC 2.1.2.3, 3.5.4.10
  (6R)-10-formyltetrahydrofolate + 5-amino-1-(5-phospho-beta-D-ribosyl)imidazole-4-carboxamide = 5-formamido-1-(5-phospho-D-ribosyl)imidazole-4-carboxamide + (6S)-5,6,7,8-tetrahydrofolate [RHEA:22192]
  IMP + H2O = 5-formamido-1-(5-phospho-D-ribosyl)imidazole-4-carboxamide [RHEA:18445]
  Evidence for the pathway: by sequence model
